General transcriptional corepressor CYC8 (CYC8, YBR112C, UniProt P14922); also called Glucose repression mediator protein CYC8

Organism: Saccharomyces cerevisiae S288C
General function: regulation of response to DNA damage stimulus
Specific function: Acts as component of the CYC8-TUP1 corepressor complex which is involved in the repression of many genes in a wide variety of physiological processes including heme-regulated and catabolite repressed genes. May also be involved in the derepression of at least some target genes. The complex is recruited to target genes by interaction with DNA-bound transcriptional repressors, like MATALPHA2, MIG1, RFX1 and SKO1. The complex recruits histone deacetylases to produce a repressive chromatin structure, interacts with hypoacetylated N-terminal tails of histones H3 and H4 that have been programmed for repression by the action of histone deacetylases and interferes directly with the transcriptional machinery by associating with the RNA polymerase II mediator complex.

Pathways
Stress-activated signalling pathways: high osmolarity test 1 (PW002773)

Gene Ontology
Function: nucleus; negative regulation of transcription from RNA polymerase II promoter during mitosis; negative regulation of transcription from RNA polymerase II promoter; transcriptional repressor complex; histone deacetylase binding; transcriptional activator activity, RNA polymerase II transcription factor binding; transcriptional repressor activity, RNA polymerase II transcription factor binding; chromatin remodeling; negative regulation of dipeptide transport by negative regulation of transcription from RNA polymerase II promoter; nucleosome positioning; regulation of fatty acid biosynthetic process by regulation of transcription from RNA polymerase II promoter; regulation of response to DNA damage stimulus